SOD2: innate immunity interactions
Curated in InnateDB. Organism: Homo sapiens.

CREB1 interacts with SOD2 (physical association; SOD2 dna). chromatin immunoprecipitation assay, endothelial cell, umbilical vein endothelial cell line, PMID 25575725
IL7R interacts with SOD2 (physical association). anti bait coimmunoprecipitation, CD4-positive helper T cell, PMID 20167604
MYC interacts with SOD2 (transcriptional regulation; MYC dna, SOD2 dna). chromatin immunoprecipitation assay, head and neck squamous cell carcinoma cell line, PMID 25578561